CLSPN (Homo sapiens): relations recorded in Comparative Toxicogenomics Database
Pathway Commons computed the links between genes from records about chemicals. Many just mean that two genes share a chemical or a treatment in the cited papers.

CLSPN changes the state of CDC25A [PMID 19464357]; CHEK1 [PMID 10859164, 11390642, 12545175, 15190204, 16148040, 16360315 and 5 more].
CLSPN has its expression controlled by CYP3A4 [PMID 33884520]; NFE2L2 [PMID 23023193].
CLSPN has its state changed by CXCL8 [PMID 25435355, 28238931]; HSPA1A [PMID 25435355, 31730894].
CLSPN is affected by (-)-demecolcine [PMID 23649840]; Arsenic Trioxide [PMID 26705709]; Dasatinib [PMID 20579391]; FR900359 [PMID 37730182]; Lasiocarpine [PMID 32234424]; N(alpha)-methyl-L-tryptophan [PMID 31054353]; Vincristine [PMID 23649840]; acrylamide [PMID 32763439]; all-trans-retinoic acid [PMID 33167477]; benzo[a]pyrene [PMID 19464357, 20713471, 25435355, 32234424]; bisphenol A [PMID 29275510, 34947998]; cadmium atom [PMID 24376830]; caffeine [PMID 35688186]; calcitriol [PMID 21592394]; cisplatin [PMID 27594783]; coumarin [PMID 35688186]; dioxygen [PMID 26516004]; diuron [PMID 35967413]; doxorubicin [PMID 30031762]; gold molecular entity [PMID 34973136]; methotrexate [PMID 24449571]; methyl methanesulfonate [PMID 23649840]; niclosamide [PMID 36318118]; ozone [PMID 28652203]; paracetamol [PMID 22230336, 33387578].
CLSPN is affected by paraquat [PMID 23613995]; perfluorononanoic acid [PMID 25812627]; perfluorooctane-1-sulfonic acid [PMID 25812627]; perfluorooctanoic acid [PMID 25812627]; phenethyl isothiocyanate [PMID 26678675]; silicon dioxide [PMID 23806026, 25895662]; sodium arsenite [PMID 28595984, 29301061, 34032870]; sunitinib [PMID 31533062]; testosterone [PMID 21592394].